A pathway curated in 1 organisms.

Members:
- L-ornithine N(5)-monooxygenase (EC 1.14.13.195), 1 protein: L-ornithine + NADPH + O2 = N(5)-hydroxy-L-ornithine + NADP(+) + H2O

Pathway: ornibactin biosynthesis (siderophore biosynthesis).
